Automatic matches of the figure's words to Homo sapiens gene names (unchecked): ATF6, XBP1, ATF4

Caption: Signaling the unfolded protein response: Three proximal sensors IRE1, PERK, and ATF6 regulate the UPR through their respective signaling cascades. Under nonstressed conditions, BiP binds to the lumenal domains of IRE1 and PERK to prevent their dimerization. On accumulation of unfolded proteins in the ER lumen, IRE1 released from BiP, dimerizes to activate its kinase and RNase activities to initiate XBP1 mRNA splicing, thereby creating a potent transcriptional activator. Primary targets that require IRE1/XBP1 pathway for induction include genes encoding functions in ERAD. Similarly, ATF6 released from BiP transits to the Golgi compartment for cleavage by S1P and S2P proteases to yield a cytosolic fragment that migrates to the nucleus to further activate transcription of UPR-responsive genes. Finally, PERK released from BiP dimerizes, autophosphorylates, and phosphorylates eIF2α on Ser 51 leading to general attenuation of translational initiation. Paradoxically, eIF2α phosphorylation induces translation of ATF4 mRNA. The PERK/eIF2α/ATF4 regulatory axis also induces expression of anti-oxidative stress response genes and expression of genes encoding proteins with proapoptotic functions, such as CHOP.
Paper: ER Stress and Its Functional Link to Mitochondria: Role in Cell Survival and Death. Jyoti D. Malhotra, et al. Cold Spring Harb Perspect Biol. 2011 Sep;3(9):a004424. PMC3181038, F1
Pathway figure: Signaling the unfolded protein response: Three proximal sensors IRE1, PERK, and ATF6 regulate the UPR through their respective signaling cascades
